MNXR123311: Enterobacter ribonuclease

Reaction: a 23S rRNA (MNXM14418) + H2O (WATER) = 2 an rRNA fragment (MNXM163308)
Not balanced or not checked.
EC numbers: 4.6.1.21 (Enterobacter ribonuclease)

The same reaction in each source database:
- MetaCyc RXN0-6526: a 23S rRNA + H2O => 2 an rRNA fragment
